Disease: cardiomyopathy
Species: Mus musculus
Database: PhosphoSitePlus disease-associated sites

Proteins with other changes (2):
- Creb1 (cAMP responsive element binding protein 1): S133-p mutation of site; PMID 17616745
- Cacna1c (calcium channel, voltage-dependent, L type, alpha 1C subunit): T1704-p mutation of site; S1700-p mutation of site; PMID 27864509
